Complex: PCL1-PHO85 kinase complex
Organism: Saccharomyces cerevisiae S288C
Complex Portal accession: CPX-1695
Also called: Pho85/Pcl1 complex; Pcl1-Pho85 complex; Pcl1/Pho85 complex; Pho85-Pcl1 complex
Assembly: Heterodimer

Cyclin-dependent protein kinase essential for the control of the cell cycle at the G1/S (start) transition. Positively controls degradation of sphingoid long chain base kinase LCB4 (Q12246) by phosphorylation, which is required for its ubiquitination and degradation. LCB4 catalyses the formation of sphingoid long-chain base 1-phosphates which have roles in roles in heat stress resistance, diauxic shift, and Ca2+ mobilization. Also involved in phosphorylation of the CDK inhibitor (CKI) SIC1 (P38634), which is required for its ubiquitination and degradation, releasing repression of B-type cyclins and promoting exit from mitosis.

Gene Ontology: cyclin-dependent protein kinase holoenzyme complex (GO:0000307); cyclin-dependent protein serine/threonine kinase activity (GO:0004693); long-chain fatty acid metabolic process (GO:0001676); regulation of cell division (GO:0051302); G1/S transition of mitotic cell cycle (GO:0000082); cellular bud neck (GO:0005935)

Components:
1. PHO85 (Cyclin-dependent protein kinase PHO85, UniProt P17157), 1 copy
2. PCL1 (PHO85 cyclin-1, UniProt P24867), 1 copy

EC: 2.7.11.22
Rhea reactions: RHEA:17989, RHEA:46608
Evidence: physical interaction evidence used in manual assertion (ECO:0000353); intact:EBI-1150974